Mir375 (MGI:MGI:3619376)
Organism: Mus musculus
Type: Gene Ontology causal activity model

Annotated activities:
- Mir375 acts causally upstream of or within type B pancreatic cell development [direct assay: PMID 17804764]